Organism: Homo sapiens

Steps in order:

(1) mRNA9 is translated to protein 9b
The open reading frame 9b (ORF9b) of SARS-Cov-2 mRNA9 has a length of 294 nt and encodes the 97 aa protein 9b (Wu et al, 2020).
m7G(5')pppAm-capped,polyadenylated-mRNA9 (MN908947.3) => 9b
Location: cytosol
Where:
  m7G(5')pppAm-capped,polyadenylated-mRNA9 (MN908947.3): with 5'-end (N7-methyl 5'-triphospho-guanosine)-(2'-O-methyl-adenosine)(2−) residue at 1, Poly(A) at 29903
PMID: 32015508
Follows, from another pathway: Polyadenylation of SARS-CoV-2 subgenomic mRNAs (plus strand)
Next: step 2, step 4

(2) 9b forms a homodimer
PDB structure 6Z4U shows that protein 9b of SARS-Cov-2 forms a homodimer (Weeks et al, to be published).
2 9b => 9b homodimer
Location: cytosol
Where:
  9b homodimer = complex of 2 9b
Next: step 3
Leads on, in another pathway, to: Enhanced autophagosome formation

(3) 9b homodimer localizes to the mitochondrial outer membrane
SARS-CoV-2 protein 9b localizes to the membrane of mitochondria where it suppresses IFN-I responses (Jiang et al, 2020).
9b homodimer [cytosol] => 9b homodimer [mitochondrial outer membrane]
PMID: 32728199
Leads on, in another pathway, to: SARS-CoV-2 9b binds TOMM70; SARS-CoV-2 9b binds IKBKG

(4) Unknown kinase phosphorylates 9b
Binding of SARS-CoV-2 ORF9b to TOMM70 prevents the recognition of native Hsp90 and chaperone-associated TOMM70 substrates, thus suppressing innate immunity. This binding is abolished by apparent phosphorylation of ORF9b at S53, possibly by host DMPK type kinases. In the B.1.1.7 UK variant ORF9b expression is highly enhanced, probably overwhelming host kinase activity (Brandherm et al, 2021; Krogan et al, 2021; Bouhaddou et al, 2020, suppl.).
ATP + 9b => ADP + p-S53-9b
Location: cytosol
Catalysed by: unknown kinase, protein serine/threonine kinase activity (EC 2.7.11.-)
Where:
  p-S53-9b: with O-phospho-L-serine at 53
PMID: 32645325, 34127972, 34502139

(5) mRNA8 is translated to protein 8
The open reading frame 8 (ORF8) of SARS-Cov-2 mRNA8 has a length of 366 nt and encodes the 121 aa preprotein 8. After cleavage of the signal peptide, it has a final length of 106 aa (Wu et al, 2020). In HEK 293 T cells, protein 8 was present in the ER (Lee et al, 2021).
m7G(5')pppAm-capped,polyadenylated mRNA8 (MN908947.3) [cytosol] => 8 [endoplasmic reticulum lumen]
Where:
  m7G(5')pppAm-capped,polyadenylated mRNA8 (MN908947.3): with 5'-end (N7-methyl 5'-triphospho-guanosine)-(2'-O-methyl-adenosine)(2−) residue at 1, Poly(A) at 29903
PMID: 33766124, 32015508
Follows, from another pathway: Polyadenylation of SARS-CoV-2 subgenomic mRNAs (plus strand)
Next: step 6

(6) 8 forms a homodimer
Structural studies have revealed that SARS-CoV-2 ORF8 (8) protein forms a homodimer and adopts an Ig-like fold. Two novel SARS-CoV-2-specific dimerization interfaces have been identified. The covalent dimer interface is formed by intermolecular disulfide bridge between Cys20 of each monomer. In addition, a separate noncovalent interface is formed by the SARS-CoV-2-specific YIDI motif (residues 73-76) (Flower TG et al. 2021).
2 8 => 8 homodimer
Location: endoplasmic reticulum lumen
Where:
  8 homodimer = complex of 2 8
PMID: 33361333
Leads on, in another pathway, to: SARS-CoV-2 8 binds class I MHC

(7) mRNA7 is translated to protein 7a
The open reading frame 7a of SARS-Cov-2 mRNA7 has a length of 366 nt and encodes the 121 aa preprotein 7a. After cleavage of the signal peptide, protein 7a has a length of 106 aa. Another ORF of mRNA7 has a length of 132 nt, encoding the 43 aa protein 7b (Wu et al, 2020).
In HEK 293 T cells protein 7a showed a large presence at the Golgi compartment, where it might play a role in mediating the host cell trafficking process (Lee et al, 2021).
m7G(5')pppAm-capped,polyadenylated mRNA7 (MN908947.3) [cytosol] => 7a [endoplasmic reticulum membrane]
Where:
  m7G(5')pppAm-capped,polyadenylated mRNA7 (MN908947.3): with 5'-end (N7-methyl 5'-triphospho-guanosine)-(2'-O-methyl-adenosine)(2−) residue at 1, Poly(A) at 29903
PMID: 33766124, 32015508
Follows, from another pathway: Polyadenylation of SARS-CoV-2 subgenomic mRNAs (plus strand)
Next: step 8

(8) 7a localizes to the ERGIC membrane
In HEK 293 T cells, protein 7a showed a large presence at the Golgi compartment, where it might play a role in mediating the host cell trafficking process (Lee et al, 2021).
7a [endoplasmic reticulum membrane] => 7a [endoplasmic reticulum-Golgi intermediate compartment membrane]
PMID: 33766124
Leads on, in another pathway, to: SARS-COV 7a translocates to the late endosome membrane; Accessory proteins are recruited to the maturing virion

(9) mRNA6 is translated to protein 6
SARS-Cov-2 mRNA6 open reading frame has a length of 186 nt and encodes the 61 aa protein 6 (Wu et al, 2020). Protein 6 has a membrane-embedded alpha-helix on its N-terminus and initially localizes to the ER and the membranes of autophagosomes and lysosomes, as shown in HEK 293 T cells (Lee et al, 2021).
Protein 6 of SARS-Cov-2 has been shown in HEK 293 T cells to localize within 160 nm of nuclear pore complexes present at the nuclear envelope and at annulate lamellae in the cytoplasm, where it binds to the Nup98-Rae1 complex (Miorin et al, 2020).
m7G(5')pppAm-capped,polyadenylated mRNA6 (MN908947.3) [cytosol] => 6(1-61) [endoplasmic reticulum membrane]
Where:
  m7G(5')pppAm-capped,polyadenylated mRNA6 (MN908947.3): with 5'-end (N7-methyl 5'-triphospho-guanosine)-(2'-O-methyl-adenosine)(2−) residue at 1, Poly(A) at 29903
PMID: 33097660, 33766124, 32015508
Follows, from another pathway: Polyadenylation of SARS-CoV-2 subgenomic mRNAs (plus strand)
Next: step 10
Leads on, in another pathway, to: SARS-CoV-2 6 binds KPNA2

(10) 6 localizes to the nuclear envelope
Protein 6 of SARS-Cov-2 has been shown in HEK 293 T cells to localize within 160 nm of nuclear pore complexes present at the nuclear envelope and at annulate lamellae in the cytoplasm, where it binds to the Nup98-Rae1 complex (Miorin et al, 2020).
6(1-61) [endoplasmic reticulum membrane] => 6(1-61) [nuclear envelope]
PMID: 33097660
Leads on, in another pathway, to: SARS-CoV-2 6 binds NUP98:RAE1 within NPC

Participating genes (0): 
Severe acute respiratory syndrome coronavirus 2 genes: 6, 7a, 8, 9b, MN908947.3

Name of the pathway: Translation of Accessory Proteins
Reactome R-HSA-9727281; GO: viral translation (GO:0019081)

Part of: Late SARS-CoV-2 Infection Events

Accessory proteins are encoded after the polymerase/replicase genes by mRNA6 (protein 6), mRNA7 (protein 7a), mRNA8 (protein 8), and bicistronic mRNA9b (protein 9b). These proteins are not essential for viral replication and assembly in vitro, but likely influence the pathogenesis of the SARS-CoV-2, like the accessory ORFs of other coronaviruses (Frieman et al, 2006; Narayanan et al, 2008).
PMID: 17037522, 18045721